Potential routes of PARP-1 stimulation of inflammatory gene expression
Signaling Mechanism of Poly(ADP-Ribose) Polymerase-1 (PARP-1) in Inflammatory Diseases. Xueqing Ba, et al. Am J Pathol. 2011 Mar;178(3):946-955. PMC3069822, F1

A: Potential routes of PARP-1 stimulation of inflammatory gene expression. First, at the level of chromatin remodeling, the modification of histone H1 by PARP-1 (1) relaxes the highly compacted chromatin fibers and facilitates transcription machinery access to the target genes (2). Second, at the level of transcription, activated PARP-1 either directly binds to the promoter region of target genes (3) or acts on transcription factors and regulates their transcriptional activity (4). Third, at the level of posttranscription, activated PARP-1 affects p38 (MAPK) and then regulates the posttranscriptional stability of mRNAs (5). B: Potential routes of nuclear-mitochondrial cross talk in PARP-1–dependent cell death pathways. 1: Extensive PARP-1 activation leads to depletion of NAD+ from the cytosol and accumulation of poly(ADP-ribose) in the nucleus. NAD+ depletion can block glycolysis and thereby block the delivery of glucose-derived substrates to the mitochondria. 2: Poly(ADP-ribose) formed in the nucleus might be transported out of the nucleus and act directly on mitochondrial membranes. 3: Pro-apoptosis protein Bcl-2–associated X protein (Bax) is activated and translocates to mitochondrial membranes. The actions of both poly(ADP-ribose) and Bax on mitochondrial membrane lead to cell death through a process involving mitochondrial depolarization (Δψm), MPT, and mitochondrial release of AIF and cytochrome c (Cyto c). 4: Blocking the receptor-interacting protein (RIP) 1–TNF receptor (TRAF)–associated factor 2–c-Jun NH2-terminal kinase (JNK) signal transduction pathway can also inhibit PARP-1–induced mitochondrial events and resultant cell death. It remains to be established whether these three pathways are interrelated or are independent of each other. 5: The localization of PARP-1 and the formation of PARs in mitochondria (mt) as mechanisms for impaired membrane potential (Ψm), NAD+ content, cellular respiration, and cell death factors (ie, Cyto c and AIF) remain to be examined in future studies.
